A biochemical reaction

## Equation
Dihydrochelirubine + Oxygen + H+ <=> Chelirubine + Hydrogen peroxide

## Compounds
* Oxygen (C00007, O2)
* Hydrogen peroxide (C00027, H2O2)
* H+ (C00080, H)
* Dihydrochelirubine (C05194, C21H17NO5)
* Chelirubine (C06327, C21H16NO5)

## Substrate-product pairs
* Dihydrochelirubine / Chelirubine (RC01204)
* Oxygen / Hydrogen peroxide (RC02755)

## Pathways
* Isoquinoline alkaloid biosynthesis (map00950)

The reaction described above: dihydrochelirubine:oxygen oxidoreductase
KEGG reaction R04706

## Enzymes
* dihydrobenzophenanthridine oxidase (EC 1.5.3.12)

## Cross-references
* RHEA: 18576
